SynGO synapse annotation of Kif21b
GO-CAM causal activity model. Organism: Mus musculus.
Rationale: Figure 2: KIF21B is essential for AMPAR endocytosis. Knockout mice have a deficit in hippocampal LTD (ephys), fail to internalize GluR2 (GRIA2) upon NMDA stimulus and have impaired structural plasticity (unchanged spine density after stimulus). Figure 3: Y2H and reverse-IP assays showed KIF21B conditionally binds to ELMO1. Figure 4: KIF21B regulates the exit of ELMO1 from the dendritic spine. Time-lapse fluorescence micrographs of ELMO1-TagRFP-transfected dissociated hippocampal neurons revealed impaired ELMO1 dendritic spine-to-shaft translocation in KIF21B knockout mice. Figure S5, related to Figure 4 and 5: Accumulated KIF21B and ELMO1 co-localize with early and late endosomes. Figure 5, 6: Homotypic fusion of endosomes induces KIF21B and ELMO1 accumulation and KIF21B-dependent ELMO1 accumulation universally occurred upon NMDAR-mediated LTD. Authors conclude that "KIF21B sequesters ELMO1 Rac1GEF from dendritic spines to shaft endosomes". "We identified a Rac1 activity cycle in wild-type hippocampal neurons (Figures 7A and 7B) that is terminated through an atypical scaffolding activity of KIF21B kinesin for ELMO1 that is essential in driving the spine-to-shaft translocation of ELMO1 (Figures 4C-4E). This cycle was considered fundamental to NMDAR-dependent LTD expression because KIF21B/ELMO1 accumulation was consistently induced by the chemical, electrical, or behavioral stimuli that cause NMDAR-mediated LTD and fear extinction (Figure 6), and pharmacological recovery of this Rac1 cycle by CPYPP could significantly restore the LTD-associated cellular and behavioral phenotypes in Kif21b -/- mice (Figures 7G-7I and 7L-7S).". Experimental description: M&M: "A Kif21b-knockout mouse line was established by homologous recombination of C57BL/6-derived RENKA ESCs as previously described (Mishina and Sakimura, 2007)" antibody: "An anti-KIF21B antibody was raised in rabbits using the peptide AFKKRAKLQAENSEETDENC (568-586 aa) and affinity purified"
Gene products: Kif21b

Annotated activities:
1. activity of Kif21b [cell-based assay, confocal microscopy, direct assay, electron microscopy, immunodetection assay, knockout, over expression analysis: PMID 29949770]
   part of: regulation of postsynaptic membrane neurotransmitter receptor levels (occurs in glutamatergic synapse (part of hippocampal formation)) [PMID 29949770]